A mathematical model (Homo sapiens)

Compartments: RBC (size 2198) BTO:0000424

Species
- Mrbc: initial 0; BTO:0000424

Reactions
1. Vout: Mrbc => (nothing)
   rate = RBC * Kout * Mrbc
   GO:0015893
2. Vin: (nothing) => Mrbc
   rate = RBC * Diffusion_to_RBC(Kin, Mpl)
   GO:0015893

Rules and equations
- B = ModelValue_1
- Summary_flux_to_RBC = Vin - Vout
- Mpl = ModelValue_1 * exp(ModelValue_5 * time) - ModelValue_2 * exp(ModelValue_3 * time)

Functions
- Diffusion_to_RBC(k, x) = k * x

Parameters
A = 1382.06; d = -0.783007; Kin = 0.0440064; c = -0.215609; Kout = 0.0399798; ModelValue_1 (Initial for A) = 1382.06; ModelValue_2 (Initial for B) = 1382.06; ModelValue_5 (Initial for c) = -0.215609; ModelValue_3 (Initial for d) = -0.783007

Initial assignments
- ModelValue_1 = A
- ModelValue_2 = B
- ModelValue_5 = c
- ModelValue_3 = d

This is Kurlovics2021 - Metformin partitioning between plasma and RBC with independent Kin and Kout coefficients (BioModels BIOMD0000001026).

Organism: Homo sapiens
Publication: PMID 34309806, doi:10.1007/s40262-021-01058-2
Annotated as: GO:0015893

This model is a supplementary material of a manuscript
"Diffusion driven metformin exchange transport rates between plasma and red blood cells" by Janis Kurlovics, Darta Maija Zake, Linda Zaharenko, Kristaps Berzins, Janis Klovins, Egils Stalidzans
The setting of the model correspond to Fig.2 for the case with a single coefficient for experimental values of average concentration curve.
Parameter estimation can be executed using experimental data file "average_exp_data.txt".
A=B if metformin concentration is 0 at t=0.